Type: protein
Organism: Homo sapiens

Targets:
- [this protein] down-regulates NOTCH (protein family) by hydroxylation. PMID 18299578
- [this protein] down-regulates NOTCH1 by hydroxylation at Asn2022, Asn1955. PMID 18299578

Regulator: HIF1AN
Identifier: Q9NWT6
Protein name: Hypoxia-inducible factor 1-alpha inhibitor